Transcription factor: Trim13 (tripartite motif-containing 13)
Species: Mus musculus
Database: TRRUST v2
Content: regulatory links found by sentence-based text mining and checked by hand

Repressed targets (1):
- Apoa1 (apolipoprotein A-I): PMID 18441373

Targets, direction not stated (1):
- Ppig (peptidyl-prolyl isomerase G (cyclophilin G)): PMID 10757780
